3-hydroxybutanoyl-acp (cpd16853) in ModelSEED biochemistry

Formed in:
- NADPH + H+ + Acetoacetyl-ACP <=> NADP + 3-hydroxybutanoyl-acp (rxn12938)
Consumed in:
- 3-hydroxybutanoyl-acp <=> H2O + trans-but-2-enoyl-ACP (rxn12927)